Pathway figure: Total synthesis of rac-cinnabaramide A (4)
Paper: Concise Total Synthesis of (±)-Salinosporamide A, (±)-Cinnabaramide A, and Derivatives via a Bis-Cyclization Process: Implications for a Biosynthetic Pathway?. Gil Ma, et al. Org Lett. ;9(11):2143-2146. PMC2518687, S2
